Category: Congenital myopathy (disorder)
Organism: Homo sapiens
Source: DisGeNet, disease

Members (90):
1. ACTA1, ATP2A1, BAG3, BIN1, CACNA1S, CASQ1, CAV3, CCDC78, CFL2, CHCHD10, CNTN1, COL12A1, COL6A1, COL6A2, COL6A3, COL9A3, CPT2, CRYAB, DES, DMPK, DNAJB6, DNM2, DYSF, ECEL1, EPG5, FAM111B, FKBP14, FLNC, GFER, GNE, HACD1, HNRNPA1, HRAS, HTRA2, ISCU, KBTBD13, KLHL40, KLHL41, LAMP2, LDB3, LGI4, LMNA, LMOD3, MAP3K20, MATR3, MEGF10, MICU1, MTM1, MTMR14, MYBPC1
2. MYBPC3, MYF6, MYH14, MYH2, MYH3, MYH7, MYH8, MYL1, MYMK, MYO18B, MYOT, MYPN, NEB, NEFL, ORAI1, PIEZO2, PNPLA2, PUS1, RBCK1, RYR1, SCN4A, SELENON, SLC25A4, SLC25A42, SPEG, SPTBN4, STAC3, STIM1, STIM2, TIA1, TNNI2, TNNT1, TNNT3, TPM2, TPM3, TTN, VCP, VMA21, VPS33B, YARS2